Transport in Escherichia coli KO11FL
Subsystem of iEKO11_1354, a genome-scale metabolic model of Escherichia coli KO11FL. It holds 15 reactions and 14 genes.

reaction | equation | compartment | EC | gene rule | PMID
TTDCAt2pp: Tetradecanoate transport via proton symport | H+ [periplasm] + Tetradecanoate (n-C14:0) [periplasm] → H+ [cytosol] + Tetradecanoate (n-C14:0) [cytosol] | several | - | EKO11_1418 | -
DDCAt2pp: Dodecanoate transport via proton symport | Dodecanoate (n-C12:0) [periplasm] + H+ [periplasm] → Dodecanoate (n-C12:0) [cytosol] + H+ [cytosol] | several | - | EKO11_1418 | -
OCDCEAt2pp: Octadecenoate transport via proton symport | H+ [periplasm] + Octadecenoate (n-C18:1) [periplasm] → H+ [cytosol] + Octadecenoate (n-C18:1) [cytosol] | several | - | EKO11_1420 | -
GLYBt2pp_copy2: Glycine betaine transport via proton symport (periplasm) | Glycine betaine [periplasm] + H+ [periplasm] ⇌ Glycine betaine [cytosol] + H+ [cytosol] | several | - | EKO11_4208 | -
INOSTtpp: Myo-inositol transport | H+ [periplasm] + Myo-Inositol [periplasm] → H+ [cytosol] + Myo-Inositol [cytosol] | several | - | - | -
INSTt2: Inositol transport in via proton symport | H+ [extracellular space] + Myo-Inositol [extracellular space] ⇌ H+ [cytosol] + Myo-Inositol [cytosol] | several | - | - | -
HDCAt2pp: Hexadecanoate transport via proton symport | H+ [periplasm] + Hexadecanoate (n-C16:0) [periplasm] → H+ [cytosol] + Hexadecanoate (n-C16:0) [cytosol] | several | - | EKO11_1422 | -
TCBt2ex: Tricarballylate transport into periplasm | Tricarballylate [extracellular space] → Tricarballylate [periplasm] | several | - | - | -
DXYLUDtex: 1-deoxy-d-xyluose transport | 1-deoxy-D-xylulose [extracellular space] ⇌ 1-deoxy-D-xylulose [periplasm] | several | - | EKO11_3566 or EKO11_2437 or EKO11_1540 | -
CHITOBpts: Chitobiose transport via PTS | Chitobiose [periplasm] + Phosphoenolpyruvate [cytosol] → Chitobiose-6-phosphate [cytosol] + Pyruvate [cytosol] | several | - | EKO11_2039 and EKO11_2037 and EKO11_2038 and EKO11_1313 and EKO11_1312 | - Closed in the default model.
LEUt4rpp: L-leucine transport in via sodium symport | L-Leucine [periplasm] + Sodium [periplasm] ⇌ L-Leucine [cytosol] + Sodium [cytosol] | several | - | EKO11_3448 | -
RNAMtpp: Nicotinamide riboside transport | N Ribosylnicotinamide [periplasm] → N Ribosylnicotinamide [cytosol] | several | - | EKO11_3135 | -
OCDCAt2pp: Octadecanoate transport via proton symport | H+ [periplasm] + Octadecanoate (n-C18:0) [periplasm] → H+ [cytosol] + Octadecanoate (n-C18:0) [cytosol] | several | - | EKO11_1420 | -
GULNLtex: L-gulonate transport | L-gulonate [extracellular space] ⇌ L-gulonate [periplasm] | several | - | EKO11_3566 or EKO11_2437 or EKO11_1540 | -
4HTHRtex: 4-hydroxy-L-threonine transport | 4-Hydroxy-L-threonine [extracellular space] ⇌ 4-Hydroxy-L-threonine [periplasm] | several | - | EKO11_3566 or EKO11_2437 or EKO11_1540 | -

Genes: EKO11_1418, EKO11_1420, EKO11_4208, EKO11_1422, EKO11_3566, EKO11_2437, EKO11_1540, EKO11_2039, EKO11_2037, EKO11_2038, EKO11_1313, EKO11_1312, EKO11_3448, EKO11_3135